One subsystem of iML1515, a genome-scale metabolic model of Escherichia coli str. K-12 substr. MG1655: 12 reactions and 14 genes.

- D-Glucose 6-phosphate + NADP+ <-> 6-phospho-D-glucono-1,5-lactone + H+ + NADPH in the cytosol. Glucose 6-phosphate dehydrogenase (EC 1.1.1.363, 1.1.1.49), encoded by zwf.
- 6-phospho-D-glucono-1,5-lactone + H2O -> 6-Phospho-D-gluconate + H+ in the cytosol. 6-phosphogluconolactonase (EC 3.1.1.31), encoded by pgl.
- 6-Phospho-D-gluconate -> 2-Dehydro-3-deoxy-D-gluconate 6-phosphate + H2O in the cytosol. 6-phosphogluconate dehydratase (EC 4.2.1.12), encoded by edd.
- 2-Dehydro-3-deoxy-D-gluconate 6-phosphate -> Glyceraldehyde 3-phosphate + Pyruvate in the cytosol. 2-dehydro-3-deoxy-phosphogluconate aldolase (EC 4.1.2.14, 4.1.2.55), encoded by eda.
- Glyceraldehyde 3-phosphate + Sedoheptulose 7-phosphate <-> D-Erythrose 4-phosphate + D-Fructose 6-phosphate in the cytosol. Transaldolase (EC 2.2.1.2), encoded by talB or talA.
- Sedoheptulose 1,7-bisphosphate <-> Dihydroxyacetone phosphate + D-Erythrose 4-phosphate in the cytosol. Sedoheptulose 1,7-bisphosphate D-glyceraldehyde-3-phosphate-lyase (EC 4.1.2.13), encoded by fbaA.
- D-Erythrose 4-phosphate + D-Xylulose 5-phosphate <-> D-Fructose 6-phosphate + Glyceraldehyde 3-phosphate in the cytosol. Transketolase (EC 2.2.1.1), encoded by tktA or tktB.
- Alpha-D-Ribose 5-phosphate + D-Xylulose 5-phosphate <-> Glyceraldehyde 3-phosphate + Sedoheptulose 7-phosphate in the cytosol. Transketolase (EC 2.2.1.1), encoded by tktA or tktB.
- ATP + Sedoheptulose 7-phosphate -> ADP + H+ + Sedoheptulose 1,7-bisphosphate in the cytosol. Phosphofructokinase (s7p) (EC 2.7.1.11), encoded by pfkA.
- 6-Phospho-D-gluconate + NADP+ -> CO2 + NADPH + D-Ribulose 5-phosphate in the cytosol. Phosphogluconate dehydrogenase (EC 1.1.1.44, 1.1.1.351), encoded by gnd.
- D-Ribulose 5-phosphate <-> D-Xylulose 5-phosphate in the cytosol. Ribulose 5-phosphate 3-epimerase (EC 5.1.3.1), encoded by rpe.
- Alpha-D-Ribose 5-phosphate <-> D-Ribulose 5-phosphate in the cytosol. Ribose-5-phosphate isomerase (EC 5.3.1.6), encoded by rpiA or rpiB.

Genes: pfkA, eda, pgl, rpe, talB, talA, tktA, tktB, edd, gnd, zwf, fbaA, rpiA, rpiB

Subsystem: Pentose Phosphate Pathway